A human disease entry

Genes:
ATP1A3 (ATPase Na+/K+ transporting subunit alpha 3)

The disease described above: CAPOS syndrome
KEGG disease H02272
Category: Congenital malformation

Cerebellar ataxia, areflexia, pes cavus, optic atrophy, and sensorineural hearing loss (CAPOS) syndrome is a rare autosomal dominant neurological disorder. CAPOS is characterized by a relapsing, early onset cerebellar ataxia, associated with progressive optic atrophy and sensorineural deafness. An identical heterozygous missense mutation in ATP1A3 gene was found in CAPOS patients.

Classification:
Human diseases in ICD-11 classification > 20 Developmental anomalies > Multiple developmental anomalies or syndromes > LD20  Syndromes with central nervous system anomalies as a major feature

Cross-references:
ICD-11: LD20.0Y
MeSH: C535351
OMIM: 601338

References:
Demos MK et al. A novel recurrent mutation in ATP1A3 causes CAPOS syndrome. Orphanet J Rare Dis 9:15 (2014) doi:10.1186/1750-1172-9-15
Nicolaides P et al. Cerebellar ataxia, areflexia, pes cavus, optic atrophy, and sensorineural hearing loss (CAPOS): a new syndrome. J Med Genet 33:419-21 (1996) PMID:8733056
